Lipid Biosynthesis in Methanothermobacter marburgensis str. Marburg
Subsystem of Casini2022 - Methanothermobacter marburgensis Marburg (BioModels MODEL2211290003), a genome-scale metabolic model of Methanothermobacter marburgensis str. Marburg. It holds 4 reactions and 4 genes.

1. Geranylgeranylglycerly diphosphate (GGGP) synthase (GGGPS), EC 2.5.1.41
   geranylgeranyl diphosphate + glycerol 1-phosphate, Glycerol-3-phosphate => Diphosphate + 3-(O-geranylgeranyl)-sn-glycerol 1-phosphate, (S)-3-O-geranylgeranylglyceryl phosphate + Intracellular proton, H+_c  (cytosol)
   Genes: ISG34_04650

2. di-0-Geranylgeranylglycerly diphosphate (DGGGP) synthase (DGGGPS), EC 2.5.1.42
   geranylgeranyl diphosphate + 3-(O-geranylgeranyl)-sn-glycerol 1-phosphate, (S)-3-O-geranylgeranylglyceryl phosphate => Diphosphate + Digeranylgeranylglyceryl phosphate, 2,3-bis-O-(geranylgeranyl)-sn-glycerol 1-phosphate + Intracellular proton, H+_c  (cytosol)
   Genes: ISG34_07320

3. CarS: CDP archeol synthase (unsaturated) (CDGGGS), EC 2.7.7.67
   Cytidine triphosphate + Digeranylgeranylglyceryl phosphate, 2,3-bis-O-(geranylgeranyl)-sn-glycerol 1-phosphate <=> Diphosphate + unsaturated CDP-2,3-digeranylgeranyl-sn-glycerol, CDP-archaeol, unsaturated and phosphorylated CDP-archaeol  (cytosol)
   Genes: ISG34_06045

4. Geranylgeranyl diphosphate reductase (GGDPR), EC 1.3.1.83
   3 Intracellular proton, H+_c + 3 NADPH + geranylgeranyl diphosphate => 3 NADP+, coenzyme II + phytyl diphosphate, phytyl pyrophosphate, phytyl-PP  (cytosol)
   Genes: ISG34_05505

Genes: ISG34_04650, ISG34_07320, ISG34_06045, ISG34_05505